Category: immunoglobulin kappa
Organism: Homo sapiens
Source: HGNC, locational category of intercellular communication
Parent category: cell surface

Members (48):
1. IGKC, IGKJ1, IGKV1-12, IGKV1-13, IGKV1-16, IGKV1-17, IGKV1-27, IGKV1-33, IGKV1-37, IGKV1-39, IGKV1-5, IGKV1-6, IGKV1-8, IGKV1-9, IGKV1D-12, IGKV1D-13, IGKV1D-16, IGKV1D-17, IGKV1D-33, IGKV1D-37, IGKV1D-39, IGKV1D-42, IGKV1D-43, IGKV1D-8, IGKV2-24, IGKV2-28, IGKV2-29, IGKV2-30, IGKV2-40, IGKV2D-24, IGKV2D-26, IGKV2D-28, IGKV2D-29, IGKV2D-30, IGKV2D-40, IGKV3-11, IGKV3-15, IGKV3-20, IGKV3-7, IGKV3D-11, IGKV3D-15, IGKV3D-20, IGKV3D-7, IGKV4-1, IGKV5-2, IGKV6-21, IGKV6D-21, IGKV6D-41